Text mining of the figure suggests these Homo sapiens genes: BID, CAT, MFN2, MAVS, NLRP3

Caption: Comparison of apoptotic pathways and NLRP3 inflammasome activation. The left panel represents the extrinsic pathway of apoptosis. Death receptors trigger the movement of pro-caspase-8 to the mitochondria, where its activation is dependent upon the translocation of cardiolipin from the inner to the outer mitochondrial membrane. This translocation follows the generation of ROS and is accompanied by the oxidation of cardiolipin by cytochrome c (cyt c), resulting in the loss of cardiolipin–cyt c association, with cyt c remaining in the intermembrane space. Active caspase-8 cleaves Bid to tBid, which in turn triggers mitochondrial outer membrane permeabilization (MOMP). Cyt c diffuses into the cytosol through the MOMP, where it binds to APAF-1, resulting in assembly of the apoptosome and inducing cell death. The right panel depicts a proposed model for NLRP3 inflammasome activation. NLRP3 agonists cause mitochondrial dysfunction, resulting in the generation of mitochondrial ROS. It is postulated that increases in mitochondrial Ca2+ occur through voltage-dependent anion channels (VDAC) and the mitochondrial Ca2+ uniporter (MCU). This results in a transient loss of mitochondrial membrane potential (Δψm). It is unclear if the mitochondrial dysfunction induced by NLRP3 agonists proceeds to MOMP. Cardiolipin, miofusin 2 (Mfn2), and mitochondrial antiviral signaling protein (MAVS) have been implicated in the association of NLRP3 with the mitochondria and are required for efficient inflammasome activation.
Paper: Mechanism of NLRP3 inflammasome activation. Fayyaz S. Sutterwala, et al. Ann N Y Acad Sci. ;1319(1):82-95. PMC4074217, F5
Pathway figure: Comparison of apoptotic pathways and NLRP3 inflammasome activation
